Organism: Saccharomyces cerevisiae S288C
General function: response to osmotic stress
Specific function: Cell wall stress sensor. Involved in activation of a response that includes both stress-related increased chitin synthesis and the MPK1 mitogen-activated protein kinase cell integrity pathway. High-copy activator of the SKN7 transcription factor. Required during induction of MPK1 tyrosine phosphorylation under a variety of stress conditions. Required for PKC pathway activation under low pH conditions. Required for cell integrity signaling during pheromone-induced morphogenesis. Activates ROM1 or ROM2 catalyzed guanine nucleotide exchange toward RHO1 in cell wall integrity signaling.

Gene Ontology:
Function: mRNA splicing via endonucleolytic cleavage and ligation involved in unfolded protein response; response to acidic pH; integral component of plasma membrane; fungal-type cell wall organization; pexophagy; response to osmotic stress; transmembrane signaling receptor activity; cell morphogenesis involved in conjugation

Protein: Cell wall integrity sensor MID2 (MID2, YLR332W, UniProt P36027); also called Mating pheromone-induced death protein 2, Protein kinase A interference protein 1, Serine-rich multicopy suppressor protein 1